Farnesyl diphosphate biosynthesis in African swine fever virus (isolate Tick/South Africa/Pretoriuskop Pr4/1996) (ASFV)

Class: Isoprenoid biosynthesis

Sub-pathway: farnesyl diphosphate from geranyl diphosphate and isopentenyl diphosphate
Step 1 of 1: Trans-prenyltransferase, gene Pret-086, UniProt P0C9E0, EC 2.5.1.-, 2.5.1.1, 2.5.1.29, 2.5.1.10
  isopentenyl diphosphate + dimethylallyl diphosphate = (2E)-geranyl diphosphate + diphosphate [RHEA:22408]
  isopentenyl diphosphate + (2E)-geranyl diphosphate = (2E,6E)-farnesyl diphosphate + diphosphate [RHEA:19361]
  isopentenyl diphosphate + (2E,6E)-farnesyl diphosphate = (2E,6E,10E)-geranylgeranyl diphosphate + diphosphate [RHEA:17653]
  isopentenyl diphosphate + (2E,6E,10E)-geranylgeranyl diphosphate = (2E,6E,10E,14E)-geranylfarnesyl diphosphate + diphosphate [RHEA:25694]
  Cofactors: Mg(2+)
  Location: Host endoplasmic reticulum. Host membrane; Single-pass membrane protein
  Function: Trans-prenyltransferase that catalyzes the sequential condensation of isopentenyl diphosphate (IPP) with different allylic diphosphates, such as dimethylallyl diphosphate (DMAPP), geranyl diphosphate (GPP), farnesyl diphosphate (FPP) and geranylgeranyl diphosphate (GGPP), farnesyl diphosphate being the best allylic substrate.
